Organism: Homo sapiens

Components:
1. WASHC5 (WASH complex subunit 5, UniProt Q12768)
2. WASHC4 (WASH complex subunit 4, UniProt Q2M389)
3. WASHC2A (WASH complex subunit 2A, UniProt Q641Q2)
4. WASH6P (WAS protein family homolog 6, UniProt Q9NQA3)
5. WASHC3 (WASH complex subunit 3, UniProt Q9Y3C0)

Disease: Mental retardation, autosomal recessive 43 (MRT43): A disorder characterized by significantly below average general intellectual functioning associated with impairments in adaptive behavior and manifested during the developmental period. This condition is linked to mutation of WASHC4 protein and destabilization of the WASH complex.
hu.MAP: huMAP3_05454.1
Evidence: biological system reconstruction evidence based on inference from background scientific knowledge used in manual assertion (ECO:0005547)
References: PMID 18159949, PMID 23721880

Complex: WASH complex, variant WASH6P/WASHC2A
Complex Portal accession: CPX-1176
Also called: WASP and Scar homologue complex; SHRC; WASH regulatory complex

Acts as a nucleation-promoting factor to stimulate the Arp2/3 complex to mediate actin polymerisation and create patches of actin filaments on early endosomes that may be involved in the production and/or scission of endosomal tubules. The complex is required for the trafficking of specific proteins as actin filaments also mediate myosin-driven short-range movement of proteins within endosomal compartments. The WASH complex is recruited to endosomes by the retromer complex. WASH genes duplicated to multiple chromosomal ends during evolution, and the WASH repertoire of humans, and therefore the number of complex variants, may vary among individuals.

Properties: The complex is maintained in an inactive conformation through inter- and intramolecular interactions that can be disrupted by specific signal inputs leading to release of the inhibited VCA domain of WASH6P and subsequent activity towards Arp2/3.

Gene Ontology: early endosome membrane (GO:0031901); WASH complex (GO:0071203); regulation of Arp2/3 complex-mediated actin nucleation (GO:0034315); endosomal transport (GO:0016197)